MNXR153109: conjugated mycothiol synthesis

Reaction: methylbimane + mycothiol (reduced) = Bimane conjugated mycothiol (mtb)
Not balanced or not checked.
Compounds:
- methylbimane (MNXM61843; chebi:62828), C10H12N2O2, charge 0, SMILES CC1=C(C)N2C(C)=C(C)C(=O)N2C1=O
- mycothiol (reduced) (MNXM726901; seedM:cpd15996)
- Bimane conjugated mycothiol (mtb) (MNXM7133; biggM:bmnmsh)

The same reaction in each source database:
- ModelSEED rxn10802 (conjugated mycothiol synthesis; BMNMSHS): bimane + mycothiol (reduced) = 2 H+ + bimane conjugated mycothiol (mtb)
